MNXR134901: 13-methyl-tetra-decanoyl-ACP:malonyl-[acyl-carrier-protein] C-acyltransferase (decarboxylating)

Reaction: CO2 + ACP + 15-methyl-3-oxo-hexa-decanoyl-ACP = 13-methyl-tetra-decanoyl-ACP + Malonyl-acyl-carrierprotein-
Not balanced or not checked.
Compounds:
- CO2 (MNXM13; chebi:16526), CO2, charge 0, SMILES O=C=O
- ACP (MNXM740696; seedM:cpd11493)
- 15-methyl-3-oxo-hexa-decanoyl-ACP (MNXM9707; seedM:cpd11541)
- 13-methyl-tetra-decanoyl-ACP (MNXM6644; seedM:cpd11540)
- Malonyl-acyl-carrierprotein- (MNXM731940; seedM:cpd11492)
EC numbers: 2.3.1.0

The same reaction in each source database:
- ModelSEED rxn05404 (13-methyl-tetra-decanoyl-ACP:malonyl-[acyl-carrier-protein] C-acyltransferase (decarboxylating)): Malonyl-acyl-carrierprotein- + 13-methyl-tetra-decanoyl-ACP = CO2 + ACP + 15-methyl-3-oxo-hexa-decanoyl-ACP
